Schematic showing how inhibition of FXa attenuates ALI progression via modulation of the PAR-2/NFKB signaling pathway
Direct factor Xa inhibition attenuates acute lung injury progression via modulation of the PAR-2/NF-κB signaling pathway. Meng Shi, et al. Am J Transl Res. 2018;10(8):2335-2349. PMC6129539, F8

Schematic showing how inhibition of FXa attenuates ALI progression via modulation of the PAR-2/NF-κB signaling pathway.

Text mining of the figure suggests these Homo sapiens genes: IRF6, F10, F2RL1, NR1I2, SLC52A1, TF, TNF, MAP3K7, NR2C2, IL16, CRK, MAPK14, MAPK1, AIMP2, GRAP2, AHSA1, POLDIP2, MAPK11, MAPK12, MAPK13, IL6, MAPK8, MAPK9, MAPK10, RELA, SYT1, GORASP1, WNK1
